Drug: Mogamulizumab (USAN)
KEGG drug D09761
Also called: Mogamulizumab (genetical recombination) (JAN); Mogamulizumab-kpkc; Poteligeo (TN)

[Properties]
Formula: C6520H10072N1736O2020S42
Exact mass: 146352.7047
Mol weight: 146442.96
Type: Peptide Monoclonal antibody
Sequence: (Heavy chain) EVQLVESGGD LVQPGRSLRL SCAASGFIFS NYGMSWVRQA PGKGLEWVAT ISSASTYSYY PDSVKGRFTI SRDNAKNSLY LQMNSLRVED TALYYCGRHS DGNFAFGYWG QGTLVTVSSA STKGPSVFPL APSSKSTSGG TAALGCLVKD YFPEPVTVSW NSGALTSGVH TFPAVLQSSG LYSLSSVVTV PSSSLGTQTY ICNVNHKPSN TKVDKKVEPK SCDKTHTCPP CPAPELLGGP SVFLFPPKPK DTLMISRTPE VTCVVVDVSH EDPEVKFNWY VDGVEVHNAK TKPREEQYNS TYRVVSVLTV LHQDWLNGKE YKCKVSNKAL PAPIEKTISK AKGQPREPQV YTLPPSRDEL TKNQVSLTCL VKGFYPSDIA VEWESNGQPE NNYKTTPPVL DSDGSFFLYS KLTVDKSRWQ QGNVFSCSVM HEALHNHYTQ KSLSLSPGK (Light chain) DVLMTQSPLS LPVTPGEPAS ISCRSSRNIV HINGDTYLEW YLQKPGQSPQ LLIYKVSNRF SGVPDRFSGS GSGTDFTLKI SRVEAEDVGV YYCFQGSLLP WTFGQGTKVE IKRTVAAPSV FIFPPSDEQL KSGTASVVCL LNNFYPREAK VQWKVDNALQ SGNSQESVTE QDSKDSTYSL SSTLTLSKAD YEKHKVYACE VTHQGLSSPV TKSFNRGEC (Disulfide bridge: H22-H96, H146-H202, H222-L219, H228-H'228, H231-H'231, H263-H323, H369-H427, H'B22-H'96, H'146-H'202, H'222-L'219, H'263-H'323, H'369-H'427, L23-L93, L139-L199, L'23-L'93, L'139-L'199)

[Efficacy]
Antineoplastic, Anti-CCR4 antibody

[Diseases]
Mycosis fungoides (CCR4-directed)

[Targets]
CCR4 (CD194)

[Pathways of the targets]
Cytokine-cytokine receptor interaction (hsa04060)
Chemokine signaling pathway (hsa04062)

[Classification]
Anatomical Therapeutic Chemical (ATC) classification > L ANTINEOPLASTIC AND IMMUNOMODULATING AGENTS > L01 ANTINEOPLASTIC AGENTS > L01F MONOCLONAL ANTIBODIES AND ANTIBODY DRUG CONJUGATES > L01FX Other monoclonal antibodies and antibody drug conjugates > L01FX09 Mogamulizumab
USP drug classification > Antineoplastics > Monoclonal Antibody/Antibody-Drug Conjugate > Anti-CCR4 Antibodies > Mogamulizumab
Therapeutic category of drugs in Japan > 4  Agents affecting cellular function > 42  Antineoplastics > 429  Miscellaneous > 4291  Other Antitumors
Target-based classification of drugs > Signaling molecules and receptors > Cytokine receptors > Chemokine receptors > CCR4 (CD194)
New drug approvals in the USA [br08319.html] > New molecular entities and new therapeutic biological products
New drug approvals in Japan [br08318.html] > Drugs with new active ingredients
New drug approvals in the USA, Europe and Japan [br08328.html] > Approval dates by FDA, EMA and PMDA
Pharmacogenomic biomarkers [br08341.html] > Somatic variations in targeted cancer therapies

[Comment]
Therapeutic category: 4291
ATC code: L01FX09
Product: D09761<JP/US>

[Cross-references]
CAS: 1159266-37-1
PubChem: 124490501
